MNXR134786: phenylacetyl-CoA:quinone oxidoreductase

Reaction: phenylacetyl-CoA + 2 1,4-benzoquinone + H2O = phenylglyoxylyl-CoA + 2 hydroquinone
Mass and charge balanced.
Compounds:
- phenylacetyl-CoA (MNXM1104563; chebi:57390), C29H38N7O17P3S, charge -4, SMILES CC(C)(COP(=O)([O-])OP(=O)([O-])OC[C@H]1O[C@@H](N2C=NC3=C2N=CN=C3N)[C@H](O)[C@@H]1OP(=O)([O-])[O-])[C@@H](O)C(=O)NCCC(=O)NCCSC(=O)CC1=CC=CC=C1
- 1,4-benzoquinone (MNXM740100; chebi:16509), C6H4O2, charge 0, SMILES O=C1C=CC(=O)C=C1
- H2O (WATER; mnx:WATER), H2O, charge 0, SMILES [H]O[H]
- phenylglyoxylyl-CoA (MNXM2272; chebi:58811), C29H36N7O18P3S, charge -4, SMILES CC(C)(COP(=O)([O-])OP(=O)([O-])OC[C@H]1O[C@@H](N2C=NC3=C2N=CN=C3N)[C@H](O)[C@@H]1OP(=O)([O-])[O-])[C@@H](O)C(=O)NCCC(=O)NCCSC(=O)C(=O)C1=CC=CC=C1
- hydroquinone (MNXM376; chebi:17594), C6H6O2, charge 0, SMILES OC1=CC=C(O)C=C1
EC numbers: 1.17.5.1 (phenylacetyl-CoA dehydrogenase)

The same reaction in each source database:
- ModelSEED rxn04999 (phenylacetyl-CoA:quinone oxidoreductase; R07222): H2O + 2 Chinone + Phenylacetyl-CoA = 2 Quinol + Phenylglyoxylyl-CoA
